Automatic matches of the figure's words to Homo sapiens gene names (unchecked): ADM, C2, C6

Caption: The schematic flow of biosynthetic pathway of DNJ in S. lavendulae.
Paper: A Novel Strategy to Regulate 1-Deoxynojirimycin Production Based on Its Biosynthetic Pathway in Streptomyces lavendulae. Hao Wu, et al. Front Microbiol. 2019;10:1968. PMC6713920, FIGURE 3
Pathway figure: The schematic flow of biosynthetic pathway of DNJ in S
